A KEGG ortholog group

Reactions catalysed:
N-Acetylaspartylglutamate + H2O <=> N-Acetyl-L-aspartate + L-Glutamate (R10687)
N-Acetylaspartylglutamylglutamate + H2O <=> N-Acetylaspartylglutamate + L-Glutamate (R10688)

Pathways:
Alanine, aspartate and glutamate metabolism (map00250)
Metabolic pathways (map01100)
Vitamin digestion and absorption (map04977)
Folate transport and metabolism (map04981)
Prostate cancer (map05215)

Functional classification:
KEGG Orthology (KO) > Brite Hierarchies > Protein families: metabolism > Peptidases and inhibitors
Enzymes > 3. Hydrolases > 3.4  Acting on peptide bonds (peptidases) > 3.4.17  Metallocarboxypeptidases > 3.4.17.21  glutamate carboxypeptidase II
Peptidases and inhibitors > Metallo peptidases > Family M28: aminopeptidase Y family

The ortholog described above: glutamate carboxypeptidase II (folate hydrolase 1)
KEGG ortholog K14592
Symbol: FOLH1, GCPII
EC: 3.4.17.21

Genes in model organisms:
Homo sapiens (human): FOLH1
Mus musculus (house mouse): Folh1
Rattus norvegicus (rat): Folh1

References:
Halsted CH et al. Folylpoly-gamma-glutamate carboxypeptidase from pig jejunum. Molecular characterization and relation to glutamate carboxypeptidase II. J Biol Chem 273:20417-24 (1998) PMID:9685395
Guo J et al. The maternal folate hydrolase gene polymorphism is associated with neural tube defects in a high-risk Chinese population. Genes Nutr 8:191-7 (2013) doi:10.1007/s12263-012-0309-3
